ITPKB
Organism: Homo sapiens
Identifier: P27987
Protein name: Inositol-trisphosphate 3-kinase B

Regulation collected from pathway and interaction resources:
- MYC (Myc proto-oncogene protein) inhibits ITPKB [SPIKE; PMID 17093053]
- PRKACA (cAMP-dependent protein kinase catalytic subunit alpha) inhibits ITPKB [HPRD, PhosphoPoint, SIGNOR; PMID 9374536]
- PRKCA (Protein kinase C alpha type) inhibits ITPKB [HPRD, PhosphoPoint, SIGNOR; PMID 9374536]
- AR (Androgen receptor) regulates transcription of ITPKB [HTRIdb; PMID 20610535]
- FOXP3 (Forkhead box protein P3) regulates transcription of ITPKB [HTRIdb; PMID 20554955]
- STAT6 (Signal transducer and activator of transcription 6) regulates transcription of ITPKB [PAZAR; PMID 21828071]
- Binding partners, no direction known: PSME3 [HPRD, SPIKE; PMID 16189514, 16713569]

Intercellular roles and location: intracellular, receptor